Regulon: Fur regulon
Species: Clostridium difficile 630
Database: RegPrecise 3
Biological process: Iron homeostasis
Effector: Iron ion, (Fe2+)
Regulator family: FUR
Regulator locus tag: CD1287
Regulog: Fur - Clostridia-2
Regulator type: Transcription factor
Regulation mode: repressor
Size: 16 genes in 9 operons
Method: comparative genomics reconstruction; positions are relative to the first gene's start codon

Regulated operons:
Operon PF11449
  Site: ATTGATATTGATTATCAAT at -71 (score 6.2)
  PF11449 (CD1819): Predicted manganese transporter, 11 TMS
Operon fur
  Site: TTTAATAAAGATTATCAAT at -41 (score 5.3)
  fur (CD1287): Transcriptional regulator for iron transport and metabolism, Fur family
Operon CD1647-CD1648-CD1649-CD1650
  Sites: ATTGACAATGATAATTATT at -91 (score 5.3); AATGATAATTATTATTGAT at -85 (score 5.3); AATGATAATAATTTTCATT at -50 (score 6)
  CD1647: Iron compound ABC uptake transporter permease protein
  CD1648: Iron compound ABC uptake transporter permease protein
  CD1649: Iron compound ABC uptake transporter ATP-binding protein
  CD1650: Iron compound ABC uptake transporter substrate-binding protein
Operon fhuD-fhuB-fhuG-fhuC
  Site: TATGATAATCAATATCATA at -50 (score 5.8)
  fhuD (CD2878): Ferrichrome-binding protein
  fhuB (CD2877): Ferrichrome transport system permease protein FhuB (TC 3.A.1.14.3)
  fhuG (CD2876): Ferrichrome ABC transporter permease
  fhuC (CD2875): Ferrichrome transport ATP-binding protein FhuC (TC 3.A.1.14.3)
Operon zupT
  Site: AATGATAATCAATATCAAT at -38 (score 6.3)
  zupT (CD1087): Metal transporter, ZIP family
Operon CD1485
  Sites: ATTGATATTGATTATCATT at -74 (score 6.3); CTTGATATTAATTTTCATT at -37 (score 5.4)
  CD1485: Conserved protein
Operon PF10087
  Sites: AATGATAATTAATATCAAT at -106 (score 6); AATAATAATGAAAATCAAT at -43 (score 5.6); AATGAAAATCAATATCAAA at -37 (score 5.8)
  PF10087 (CD2499): Uncharacterized protein conserved in bacteria (DUF2325)
Operon feoA
  Site: TTTGATAATGATTTTCATT at -33 (score 6)
  feoA (CD1745A): Ferrous iron transport protein A
Operon feoA-feoB
  Site: AGTGATAATGAATTTCATT at -33 (score 5.7)
  feoA (CD3273): Ferrous iron transport protein A
  feoB (CD3274): Ferrous iron transport protein B
